Organism: Homo sapiens

Regulation collected from pathway and interaction resources:
1. HNF4A (Hepatocyte nuclear factor 4-alpha) acts on [this gene product] [SPIKE; PMID 16301215]
2. CDX2 (Homeobox protein CDX-2) induces transcription of [this gene product] [DoRothEA-A, ExTRI, HTRI, HTRIdb, NTNU.Curated, PAZAR, SIGNOR, TFactS, TFe, TRRD, TRRUST, DoRothEA confidence A; PMID 10677375, 12459179, 16301215, 16480684, 17161847, 9148757]
3. HNF1A (Hepatocyte nuclear factor 1-alpha) induces transcription of [this gene product] [ExTRI, NTNU.Curated, PAZAR, TFactS, TRRUST, DoRothEA confidence D; PMID 10092306, 10677375, 12011060, 9582375, 11408257]
4. AR (Androgen receptor) induces transcription of [this gene product] [ExTRI, HTRIdb; PMID 8576035, 20610535]
5. GATA5 (Transcription factor GATA-5) activates (majority of sources) or inhibits [this gene product] [ExTRI, NTNU.Curated, TFactS, TRRD, DoRothEA confidence D; PMID 12011060, 15178553]
6. POU2F1 (POU domain, class 2, transcription factor 1) induces transcription of [this gene product] [DoRothEA-A, GEREDB, HTRI, HTRIdb, TRRUST, DoRothEA confidence A; PMID 16301215, 20960210]
7. GATA6 (Transcription factor GATA-6) induces transcription of [this gene product] [PAZAR, TFactS; PMID 16301215]
8. HNF4A (Hepatocyte nuclear factor 4-alpha) induces transcription of [this gene product] [PAZAR, TFactS; PMID 16301215]
9. HOXC11 (Homeobox protein Hox-C11) induces transcription of [this gene product] [DoRothEA-A, ExTRI, GEREDB, GOA, HTRI, HTRIdb, RegNetwork, TRED, TRRUST, DoRothEA confidence A; PMID 9582375]
10. Transcription factors without a cited paper, each induces transcription of [this gene product]: FOXA1 [TFactS]
11. Binding partners, no direction known: CREB3 [KEGG]; NR4A1 [KEGG]; STAT3 [KEGG]; TAS1R3 [KEGG]

Intercellular roles and location: cell surface, cell surface enzyme, plasma membrane, plasma membrane transmembrane, transmembrane, transmembrane predicted

Target: LCT
Identifier: P09848
Protein name: Lactase/phlorizin hydrolase